methylerythritol phosphate pathway I

Organisms with evidence: Croton stellatopilosus, Bacillus subtilis subsp. subtilis str. 168, Escherichia coli str. K-12 substr. MG1655, Arabidopsis thaliana, Brucella abortus, Plasmodium falciparum HB3, Solanum lycopersicum, Saccharomyces cerevisiae, Homo sapiens, Saccharolobus shibatae, Halobacterium salinarum NRC-1, Methanocaldococcus jannaschii
Source: MetaCyc

Reaction steps:
1. H+ + pyruvate + D-glyceraldehyde 3-phosphate => 1-deoxy-D-xylulose 5-phosphate + CO2 (EC 2.2.1.7; DXS-RXN)
   enzyme: 1-deoxy-D-xylulose-5-phosphate synthase [Croton stellatopilosus], encoded by dxs (A7BKB8)
   enzyme: 1-deoxyxylulose-5-phosphate synthase [Bacillus subtilis], encoded by dxs (BSU24270)
   enzyme: 1-deoxy-D-xylulose-5-phosphate synthase [Escherichia coli], encoded by dxs (b0420); cofactors: thiamine diphosphate; inhibited by fluoropyruvate (competitive), methyl-acetylphosphonate (competitive); located in cytosol
   enzyme: 1-deoxy-D-xylulose 5-phosphate synthase [Arabidopsis thaliana], encoded by CLA1 (At4g15560)
2. 1-deoxy-D-xylulose 5-phosphate + NADPH + H+ <=> 2-C-methyl-D-erythritol 4-phosphate + NADP+ (EC 1.1.1.267; DXPREDISOM-RXN)
   enzyme: 1-deoxy-D-ribulose 5-phosphate reductoisomerase [Brucella abortus], encoded by DRL (Q2YIM3)
   enzyme: 1-deoxy-D-xylulose 5-phosphate reductoisomerase [Plasmodium falciparum HB3], encoded by DXR (O96693); cofactors: Mg2+, Mn2+; inhibited by fosmidomycin, FR-900098
   enzyme: 1-deoxy-D-xylulose 5-phosphate reductoisomerase [Escherichia coli], encoded by dxr (b0173); cofactors: NADPH, Mn2+; inhibited by fosmidomycin; located in cytosol
   enzyme: 1-deoxy-D-xylulose 5-phosphate reductoisomerase [Arabidopsis thaliana], encoded by DXR (At5g62790); inhibited by fosmidomycin; located in chloroplast
   enzyme: 1-deoxy-D-xylulose 5-phosphate reductoisomerase [Croton stellatopilosus], encoded by MEPS (A4L795)
3. H+ + 2-C-methyl-D-erythritol 4-phosphate + CTP => 4-(cytidine 5'-diphospho)-2-C-methyl-D-erythritol + diphosphate (EC 2.7.7.60; 2.7.7.60-RXN)
   enzyme: 2-C-methyl-D-erythritol 4-phosphate cytidylyltransferase [Escherichia coli], encoded by ispD (b2747); cofactors: Mg2+; located in cytosol
   enzyme: 4-diphosphocytidyl-2C-methyl-D-erythritol synthase [Arabidopsis thaliana], encoded by MCT (At2g02500); activated by Ni2+, Ca2+, Co2+, Mn2+, Mg2+
4. 4-(cytidine 5'-diphospho)-2-C-methyl-D-erythritol + ATP => H+ + 2-phospho-4-(cytidine 5'-diphospho)-2-C-methyl-D-erythritol + ADP (EC 2.7.1.148; 2.7.1.148-RXN)
   enzyme: 4-diphosphocytidyl-2-C-methyl-D-erythritol kinase [Solanum lycopersicum], encoded by YchB (P93841); activated by Mg2+
   enzyme: 4-(cytidine 5'-diphospho)-2-C-methyl-D-erythritol kinase [Escherichia coli], encoded by ispE (b1208); cofactors: Mg2+; located in cytosol
5. 2-phospho-4-(cytidine 5'-diphospho)-2-C-methyl-D-erythritol => 2-C-methyl-D-erythritol-2,4-cyclodiphosphate + CMP (EC 4.6.1.12; RXN0-302)
   enzyme: 2C-methyl-D-erythritol 2,4-cyclodiphosphate synthase [Arabidopsis thaliana], encoded by IspF (At1g63970)
   enzyme: 2-C-methyl-D-erythritol 2,4-cyclodiphosphate synthase [Escherichia coli], encoded by ispF (b2746); cofactors: Mn2+; located in cytosol
6. 2-C-methyl-D-erythritol-2,4-cyclodiphosphate + a reduced flavodoxin => (E)-4-hydroxy-3-methylbut-2-en-1-yl diphosphate + an oxidized flavodoxin + H2O + H+ (EC 1.17.7.3; RXN-15878)
   enzyme: 1-hydroxy-2-methyl-2-(E)-butenyl 4-diphosphate synthase [Escherichia coli], encoded by ispG (b2515); cofactors: a [4Fe-4S] iron-sulfur cluster, Mn2+; located in cytosol
7. (E)-4-hydroxy-3-methylbut-2-en-1-yl diphosphate + 2 reduced ferredoxin [iron-sulfur] cluster + 2 H+ => isopentenyl diphosphate + 2 oxidized ferredoxin [iron-sulfur] cluster + H2O (EC 1.17.7.4; ISPH2-RXN)
   enzyme: isopentenyl-diphosphate:NAD(P)+ oxidoreductase [Arabidopsis thaliana], encoded by IspH (At4g34350); located in plastid stroma
   enzyme: isopentenyl-diphosphate:NAD(P)+ oxidoreductase [Escherichia coli], encoded by ispH (b0029); cofactors: FAD, Co2+; located in cytosol
8. isopentenyl diphosphate <=> prenyl diphosphate (EC 5.3.3.2; IPPISOM-RXN)
   enzyme: IPP isomerase [Saccharomyces cerevisiae], encoded by IDI1 (YPL117C); located in cytoplasm
   enzyme: isopentenyl diphosphate isomerase [Arabidopsis thaliana], encoded by IPP2 (At3g02780), IPP1 (At5g16440)
   enzyme: isopentenyl-diphosphate delta-isomerase [Homo sapiens], encoded by IDI1 (Q13907); activated by Mg2+ (allosteric); located in peroxisome
   enzyme: isopentenyl-diphosphate Δ-isomerase [Escherichia coli], encoded by idi (b2889); cofactors: Zn2+, Mg2+; inhibited by bromohydrin of isopentenyl pyrophosphate, iodoacetamide; located in cytosol
   enzyme: isopentenyl-diphosphate delta-isomerase [Homo sapiens], encoded by IDI2 (Q9BXS1); located in peroxisome
   enzyme: isopentenyl-diphosphate δ-isomerase [Sulfolobus shibatae], encoded by fni (J5U23_00185); cofactors: Mg2+, FMN
   enzyme: isopentenyl pyrophosphate isomerase, gene not recorded
   enzyme: IPP isomerase [Halobacterium sp. NRC-1], encoded by idiA (A0A4D6GUU4)
   enzyme: IPP isomerase [Methanocaldococcus jannaschii], encoded by fni (MJ0862)
9. (E)-4-hydroxy-3-methylbut-2-en-1-yl diphosphate + 2 reduced ferredoxin [iron-sulfur] cluster + 2 H+ => prenyl diphosphate + 2 oxidized ferredoxin [iron-sulfur] cluster + H2O (EC 1.17.7.4; RXN0-884)
   enzyme: dimethylallyl-diphosphate:NAD(P)+ oxidoreductase [Escherichia coli], encoded by ispH (b0029); cofactors: FAD, Co2+; activated by pamidronate; inhibited by EDTA; located in cytosol
   enzyme: dimethylallyl-diphosphate:NAD(P)+ oxidoreductase [Arabidopsis thaliana], encoded by IspH (At4g34350); located in plastid stroma
   follows step 6

Genes (22): dxs, CLA1, DRL, DXR, dxr, MEPS, ispD, MCT, YchB, ispE, IspF, ispF, ispG, IspH, ispH, IDI1, IPP2, idi, IDI2, fni, IPP1, idiA

Identifier: NONMEVIPP-PWY
Synonyms: nonmevalonate isopentenyl diphosphate biosynthesis; methylerythritol phosphate degradation; MEP degradation; deoxyxylulose phosphate pathway; DOXP pathway; Rohmer pathway; isopentenyl diphosphate biosynthesis -- mevalonate-independent; nonmevalonate isoprenoid pathway; MEP pathway
Pathway class: Methylerythritol Phosphate Pathways
Part of: superpathway of geranylgeranyl diphosphate biosynthesis II (via MEP); isoprene biosynthesis I; superpathway of ergosterol biosynthesis II; taxadiene biosynthesis (engineered)
Linked pathways: isopentenyl diphosphate -> geranyl diphosphate biosynthesis -> Polyprenyl Biosynthesis; prenyl diphosphate -> geranyl diphosphate biosynthesis; D-glyceraldehyde 3-phosphate -> Glycolysis; pyruvate -> Glycolysis
Expected taxonomic range: Bacteria
Key reactions: 1-hydroxy-2-methyl-2-(E)-butenyl 4-diphosphate synthase
